# hsa-miR-148b-5p

Organism: Homo sapiens
Source: miRTarBase
Content: experimentally tested microRNA to target interactions; genes are those of the organism named

Repressed targets with strong evidence (1):
- MCL1 (MCL1 apoptosis regulator, BCL2 family member): Luciferase reporter assay, Western blot (site AAAGTTACAAGTAATAGAACTA); PMID 20829195

Weak evidence from CLASH, PMID 23622248 (3):
ACTL8, PLS3, UBB

Weak evidence from HITS-CLIP, PMID 19536157 (6):
- AIFM2 (AIF family member 2, ferroptosis suppressor)
- ATRN (attractin)
- MCM8 (minichromosome maintenance 8 homologous recombination repair factor)
- MSX2 (msh homeobox 2)
- SEC62 (SEC62 preprotein translocation factor)
- SH3GLB1 (SH3 domain containing GRB2 like, endophilin B1)

Weak evidence from HITS-CLIP, PMID 23313552 (3):
- UBQLN1 (ubiquilin 1)
- PPP1R10 (protein phosphatase 1 regulatory subunit 10)
- NSD1 (nuclear receptor binding SET domain protein 1)

Weak evidence from HITS-CLIP, PMID 23824327 (11):
AREL1 COL9A2 ZNF175 PPP1R15A YY2 CISD3 AQR TRPM7 ZNF592 PCNX2 CCDC93

Weak evidence from PAR-CLIP, PMID 20371350 (4):
POLDIP2 ANP32E TRIB1 DUSP3

Weak evidence from PAR-CLIP, PMID 21572407 (6):
BOC, FRAT2, KIF23, SGO1, TMEM117, ZNF264

Weak evidence from PAR-CLIP, PMID 22012620 (2):
CRIM1, HIC2

Weak evidence from PAR-CLIP, PMID 22100165 (2):
NPTX2, TRNT1

Weak evidence from PAR-CLIP, PMID 22291592 (1):
NPY4R

Weak evidence from PAR-CLIP, PMID 23446348 (1):
KHSRP

Weak evidence from PAR-CLIP, PMID 23592263 (6):
- APC2 (APC regulator of Wnt signaling pathway 2)
- ATP5MC3 (ATP synthase membrane subunit c locus 3)
- BCL2L11 (BCL2 like 11)
- CYP1B1 (cytochrome P450 family 1 subfamily B member 1)
- PEG10 (paternally expressed 10)
- ZNFX1 (zinc finger NFX1-type containing 1)

Weak evidence from PAR-CLIP, PMID 26701625 (3):
EIF4H, NACC2, GPATCH3

Weak evidence from PAR-CLIP, PMID 27292025 (3):
GPRIN2, STMP1, SURF2
